Organism: Saccharophagus degradans (strain 2-40 / ATCC 43961 / DSM 17024)

Sub-pathway: D-glyceraldehyde 3-phosphate and glycerone phosphate from D-glucose
Step 2 of 4: Glucose-6-phosphate isomerase, gene pgi (Sde_1006), UniProt Q21M11, EC 5.3.1.9
  alpha-D-glucose 6-phosphate = beta-D-fructose 6-phosphate [RHEA:11816]
  Location: Cytoplasm
  Evidence for the pathway: by sequence model

Sub-pathway: pyruvate from D-glyceraldehyde 3-phosphate
Step 3 of 5: 2,3-bisphosphoglycerate-independent phosphoglycerate mutase, gene gpmI (Sde_0494), UniProt Q21NH1, EC 5.4.2.12
  (2R)-2-phosphoglycerate = (2R)-3-phosphoglycerate [RHEA:15901]
  Cofactors: Mn(2+)
  Function: Catalyzes the interconversion of 2-phosphoglycerate and 3-phosphoglycerate.
  Evidence for the pathway: by sequence model
Step 4 of 5: Enolase, gene eno (Sde_1245), UniProt Q21LC2, EC 4.2.1.11
  (2R)-2-phosphoglycerate = phosphoenolpyruvate + H2O [RHEA:10164]
  Cofactors: Mg(2+)
  Location: Cytoplasm. Secreted. Cell surface
  Function: Catalyzes the reversible conversion of 2-phosphoglycerate (2-PG) into phosphoenolpyruvate (PEP). It is essential for the degradation of carbohydrates via glycolysis.
  Evidence for the pathway: by sequence model

Pathway: glycolysis (carbohydrate degradation) in Saccharophagus degradans (strain 2-40 / ATCC 43961 / DSM 17024).
